Organism: Escherichia coli (strain SMS-3-5 / SECEC)

Sub-pathway: L-glutamate and succinate from L-arginine
Step 1 of 5: Arginine N-succinyltransferase, gene astA (EcSMS35_1444), UniProt B1LDY4, EC 2.3.1.109
  succinyl-CoA + L-arginine = N(2)-succinyl-L-arginine + CoA + H(+) [RHEA:15185]
  Function: Catalyzes the transfer of succinyl-CoA to arginine to produce N(2)-succinylarginine.
  Evidence for the pathway: by sequence model
Step 2 of 5: N-succinylarginine dihydrolase, gene astB (EcSMS35_1446), UniProt B1LDY6, EC 3.5.3.23
  N(2)-succinyl-L-arginine + 2 H2O + 2 H(+) = N(2)-succinyl-L-ornithine + 2 NH4(+) + CO2 [RHEA:19533]
  Evidence for the pathway: by sequence model
Step 3 of 5: Succinylornithine transaminase, gene astC (EcSMS35_1443), UniProt B1LDY3, EC 2.6.1.81
  N(2)-succinyl-L-ornithine + 2-oxoglutarate = N-succinyl-L-glutamate 5-semialdehyde + L-glutamate [RHEA:16953]
  Cofactors: pyridoxal 5'-phosphate
  Function: Catalyzes the transamination of N(2)-succinylornithine and alpha-ketoglutarate into N(2)-succinylglutamate semialdehyde and glutamate. Can also act as an acetylornithine aminotransferase.
  Evidence for the pathway: by sequence model
Step 4 of 5: N-succinylglutamate 5-semialdehyde dehydrogenase, gene astD (EcSMS35_1445), UniProt B1LDY5, EC 1.2.1.71
  N-succinyl-L-glutamate 5-semialdehyde + NAD(+) + H2O = N-succinyl-L-glutamate + NADH + 2 H(+) [RHEA:10812]
  Evidence for the pathway: by sequence model
Step 5 of 5: Succinylglutamate desuccinylase, gene astE (EcSMS35_1447), UniProt B1LDY7, EC 3.5.1.96
  N-succinyl-L-glutamate + H2O = L-glutamate + succinate [RHEA:15169]
  Cofactors: Zn(2+)
  Function: Transforms N(2)-succinylglutamate into succinate and glutamate.
  Evidence for the pathway: by sequence model

Pathway: L-arginine degradation via AST pathway (amino-acid degradation) in Escherichia coli (strain SMS-3-5 / SECEC).
